1,6-anhydro-N-acetylmuramate degradation in Paraburkholderia xenovorans (strain LB400)

Class: Amino-sugar metabolism

Member: Anhydro-N-acetylmuramic acid kinase, gene anmK (Bxeno_A3786), UniProt Q13UB5, EC 2.7.1.170
  1,6-anhydro-N-acetyl-beta-muramate + ATP + H2O = N-acetyl-D-muramate 6-phosphate + ADP + H(+) [RHEA:24952]
  Function: Catalyzes the specific phosphorylation of 1,6-anhydro-N-acetylmuramic acid (anhMurNAc) with the simultaneous cleavage of the 1,6-anhydro ring, generating MurNAc-6-P. Is required for the utilization of anhMurNAc either imported from the medium or derived from its own cell wall murein, and thus plays a role in cell wall recycling.
  Evidence for the pathway: by sequence model
